Reaction catalysed:
- a primary nitroalkane + O2 + H2O = an aldehyde + nitrite + H2O2 + H(+)
- a secondary nitroalkane + O2 + H2O = a ketone + nitrite + H2O2 + H(+)
Rhea reactions: a primary nitroalkane + O2 + H2O = an aldehyde + nitrite + H2O2 + H(+) (RHEA:20976); a secondary nitroalkane + O2 + H2O = a ketone + nitrite + H2O2 + H(+) (RHEA:26490); nitroethane + O2 + H2O = acetaldehyde + nitrite + H2O2 + H(+) (RHEA:50772)
Cofactors recorded on its proteins: FAD (2)

Swiss-Prot proteins (2 in 2 organisms):
- Fusarium oxysporum (Fusarium vascular wilt): Q8X1D8
- Podospora anserina (strain S / ATCC MYA-4624 / DSM 980 / FGSC 10383) (Pleurage anserina): Pa_5_6340 (B2AM55)

This is EC 1.7.3.1, nitroalkane oxidase.
Other names: NAO; nitroethane oxidase; nitroethane reductase
Class: Oxidoreductases (EC 1.-.-.-) > Acting on other nitrogenous compounds as donors (EC 1.7.-.-) > With oxygen as acceptor (EC 1.7.3.-)
Comments:
- While nitroethane may be the physiological substrate, the enzyme also acts on several other nitroalkanes, including 1-nitropropane, 2-nitropropane, 1-nitrobutane, 1-nitropentane, 1-nitrohexane, nitrocyclohexane and some nitroalkanols.
- Differs from EC 1.13.12.16 in that the preferred substrates are neutral nitroalkanes rather than anionic nitronates.
